Bactericidal/permeability-increasing protein (BPI) in infection and inflammatory disease
The bactericidal/permeability-increasing protein (BPI) in infection and inflammatory disease. Hendrik Schultz, et al. Clin Chim Acta. ;384(1-2):12-23. PMC2695927, Figure 4

Role of BPI in the interaction of GNB and OM blebs with neutrophil granulocytes and monocytes (A). BPI can opsonize GNB and target them to be phagocytosed by PMN. It can contribute to intracellular killing of ingested GNB and also to extracellular bacterial killing when released to the extracellular space by PMN. Single endotoxin molecules from OM blebs or other endotoxin containing remnants of GNB can be extracted and processed by the LBP/CD14/MD-2/TLR-4 pathway resulting an activation of CD-14 positive monocytes. In contrast, BPI bound endotoxin is not accessible for LBP/CD14 mediated LOS/LPS extraction and does not cause an inflammatory response in monocytes [, , ].Role of BPI in the interaction of OM blebs with dendritic cells (B). BPI can promote CD14-independent delivery of OM blebs to dendritic cells (DC). In parallel, LBP and sCD14 can promote MDDC activation by extraction and delivery of endotoxin to MD-2/TLR4 []. Subsequently, the ability of BPI and LBP to interact with the same OM bleb could allow coincidental enhancement of antigen delivery by BPI and LBP/sCD14-dependent cell activation and could thereby promote antigen-presenting functions of DC. Abbreviations: BPI Bactericidal/permeability-increasing protein, GNB Gram negative bacteria, LBP Lipopolysaccharides binding protein, CD14 either membrane bound or soluble CD14, Blebs outer membrane vesicles of GNB, LOS/LPS lipooligosaccharide or lipopolysaccharide, MD-2 Myeloid Differentiation-2, TLR-4 TOLL-like receptor-4

Automatic matches of the figure's words to Homo sapiens gene names (unchecked): CD14, BPI, OMP, LBP
